MNXR205569: reaction in the MetaNetX namespace

Reaction: gamma-tocotrienol (MNXM54335) [side 1] = gamma-tocotrienol (MNXM54335) [side 2]
Mass and charge balanced. Transport between compartments.
Compounds:
- gamma-tocotrienol (MNXM54335; chebi:33277), C28H42O2, charge 0, SMILES CC(C)=CCC/C(C)=C/CC/C(C)=C/CC[C@]1(C)CCC2=CC(O)=C(C)C(C)=C2O1

The same reaction in each source database:
- VMH HMR_6439: Gama-Tocotrienol [extracellular] => Gama-Tocotrienol [cytosol]
- VMH HMR_6440: Gama-Tocotrienol [cytosol] => Gama-Tocotrienol [endoplasmic reticulum]
